Glycine biosynthesis in Sodalis glossinidius (strain morsitans)

Class: Amino-acid biosynthesis

Sub-pathway: glycine from L-serine
Step 1 of 1: Serine hydroxymethyltransferase, gene glyA (SG1775), UniProt Q2NS25, EC 2.1.2.1
  (6R)-5,10-methylene-5,6,7,8-tetrahydrofolate + glycine + H2O = (6S)-5,6,7,8-tetrahydrofolate + L-serine [RHEA:15481]
  Cofactors: pyridoxal 5'-phosphate
  Location: Cytoplasm
  Function: Catalyzes the reversible interconversion of serine and glycine with tetrahydrofolate (THF) serving as the one-carbon carrier. This reaction serves as the major source of one-carbon groups required for the biosynthesis of purines, thymidylate, methionine, and other important biomolecules. Also exhibits THF-independent aldolase activity toward beta-hydroxyamino acids, producing glycine and aldehydes, via a retro-aldol mechanism.
  Evidence for the pathway: by sequence model
